(R)- and (S)-3-hydroxybutanoate biosynthesis (engineered)

Organisms with evidence: Pseudomonas simiae, Homo sapiens, Enterococcus faecalis, Clostridium kluyveri, Cupriavidus necator, Metallosphaera sedula, Escherichia coli str. K-12 substr. MG1655, Cereibacter sphaeroides, Clostridium acetobutylicum ATCC 824, Methylibium petroleiphilum PM1, Saccharomyces cerevisiae, Arabidopsis thaliana, Methanothermococcus thermolithotrophicus, Zoogloea ramigera, Clostridium acetobutylicum, Clostridium beijerinckii
Source: MetaCyc

Identifier: PWY-7216
Synonyms: (R)- and (S)-3-hydroxybutyrate biosynthesis
Pathway class: Storage Compound Biosynthesis
Part of: photosynthetic 3-hydroxybutanoate biosynthesis (engineered)
Expected taxonomic range: Bacteria

Steps:
1. 2 acetyl-CoA <=> acetoacetyl-CoA + coenzyme A (EC 2.3.1.16, 2.3.1.9; ACETYL-COA-ACETYLTRANSFER-RXN)
   enzyme: acetyl-CoA C-acetyltransferase [Pseudomonas simiae], encoded by PS417_10515 (A0A1N7U0F8)
   enzyme: acetyl-CoA acetyltransferase [Homo sapiens], encoded by ACAT1 (P24752); activated by Na+ (allosteric), K+ (allosteric)
   enzyme: acetyl-CoA C-acetyltransferase [Enterococcus faecalis], encoded by mvaE (Q9FD70); inhibited by coenzyme A (competitive)
   enzyme: acetyl-CoA acetyltransferase [Clostridium kluyveri], encoded by thlA1 (A5N3I5); cofactors: L-selenomethionine
   enzyme: acetyl-CoA C-acetyltransferase, gene not recorded (protein acetyl-CoA C-acetyltransferase monomer)
   enzyme: acetyl-CoA acetyltransferase [Cupriavidus necator], encoded by phbA (H16_A1438)
   enzyme: acetyl-CoA C-acetyltransferase [Cupriavidus necator], encoded by bktB (H16_A1445)
   enzyme: acetoacetyl-CoA β-ketothiolase [Metallosphaera sedula], encoded by Msed_0656 (A4YEH9)
   enzyme: acetoacetyl-CoA thiolase, gene not recorded
   enzyme: acetyl-CoA acetyltransferase [Escherichia coli], encoded by atoB (b2224); inhibited by acetoacetyl-CoA; located in cytosol
   enzyme: acetyl-CoA acetyltransferase [Cereibacter sphaeroides], encoded by phaA (Q3IZW1)
   enzyme: acetyl-CoA acetyltransferase [Homo sapiens], encoded by ACAT2 (Q9BWD1)
   enzyme: acetyl-CoA acetyltransferase [Clostridium acetobutylicum], encoded by thl (CA_C2873); inhibited by iodoacetamide, 5,5'-dithio-bis-2-nitrobenzoate, coenzyme A (competitive), ATP, butanoyl-CoA; located in cytosol
   enzyme: acetyl-CoA C-acetyltransferase [Methylibium petroleiphilum PM1], encoded by Mpe_A3367 (A2SL81)
   enzyme: acetyl-CoA acetyltransferase [Saccharomyces cerevisiae], encoded by ERG10 (YPL028W); located in cytoplasm
   enzyme: acetyl-CoA acetyltransferase [Arabidopsis thaliana], encoded by AACT2, AACT1
   enzyme: acetyl-CoA acetyltransferase [Methanothermococcus thermolithotrophicus], encoded by mvaE (A0A384E138)
2. acetoacetyl-CoA + NADPH + H+ => (3R)-3-hydroxybutanoyl-CoA + NADP+ (EC 1.1.1.36; RXN-5901)
   enzyme: acetoacetyl-CoA reductase [Zoogloea ramigera], encoded by phbB (P23238)
   enzyme: acetoacetyl-CoA reductase [Cupriavidus necator], encoded by phbB (D3UAK7)
   enzyme: 3-hydroxybutyryl-CoA dehydrogenase, gene not recorded (protein 3-hydroxybutyryl-CoA dehydrogenase subunit); inhibited by p-chloromercuribenzoate
   enzyme: acetoacetyl-CoA reductase [Cereibacter sphaeroides], encoded by phaB (Q3IZW0)
3. (3R)-3-hydroxybutanoyl-CoA + H2O => (R)-3-hydroxybutanoate + coenzyme A + H+ (EC 3.1.2.-; RXN-14255)
   enzyme: (R)-3-hydroxybutanoyl-CoA thioesterase [Escherichia coli], encoded by tesB (b0452); located in cytosol
4. acetoacetyl-CoA + NADH + H+ <=> (S)-3-hydroxybutanoyl-CoA + NAD+ (EC 1.1.1.35; RXN-11662)
   enzyme: (S)-3-hydroxybutanoyl-CoA dehydrogeanse [Methylibium petroleiphilum PM1], encoded by mdpX (A2SP28)
   enzyme: (S)-3-hydroxybutyryl-CoA dehydrogenase [Metallosphaera sedula], encoded by Msed_0399 (A4YDS4)
   enzyme: hydroxybutyryl-coA dehydrogenase [Clostridium acetobutylicum], encoded by hbd (CA_C2708)
   enzyme: (S)-3-hydroxybutyryl-CoA dehydrogenase [Clostridium beijerinckii], encoded by hbd (Q8RMI3)
   follows step 1
5. (S)-3-hydroxybutanoyl-CoA + H2O => (S)-3-hydroxybutanoate + coenzyme A + H+ (EC 3.1.2.-; RXN-14251)
   enzyme: (S)-3-hydroxybutanoyl-CoA thioesterase [Escherichia coli], encoded by tesB (b0452); located in cytosol

Genes (21): PS417_10515, ACAT1, mvaE, thlA1, phbA, bktB, Msed_0656, atoB, phaA, ACAT2, thl, Mpe_A3367, ERG10, AACT2, AACT1, phbB, phaB, tesB, mdpX, Msed_0399, hbd
